Candidate Homo sapiens genes, from OCR of the figure and alias matching: LRP6, S100A9, TLR4, DVL3, TSC2, SLC36A1, LAMTOR2, MTOR, DEPTOR, FOXO3, CCND1, CDK1, CDK2

Caption: Differentially expressed genes related to mammary epithelial cell proliferation and milk protein synthesis in the PI3K-Akt, WNT, and mTOR signaling pathways after knockdown of S100A9 in MAC-T cells. Red or green ovals (rectangles) represent the up-regulated or down-regulated proteins (genes), respectively. This figure illustrates the potential underlying mechanisms of the effects of S100A9 on milk protein content. This figure was created with BioRender.com
Paper: S100A9 Affects Milk Protein Content by Regulating Amino Acid Transporters and the PI3K-Akt, WNT, and mTOR Signaling Pathways. Xinyi Zhang, et al. Genes (Basel). 2024 Nov;15(11). PMC11594203, F6
Pathway figure: Differentially expressed genes related to mammary epithelial cell proliferation and milk protein synthesis in the PI3K-Akt, WNT, and mTOR signaling pathways after knockdown of S100A9 in MAC-T cells
